Reaction: taxa-4,11-diene,hydrogen-donor:oxygen oxidoreductase (5alpha-hydroxylating)
KEGG reaction R06306

Equation:
Taxa-4(5),11(12)-diene + [Reduced NADPH---hemoprotein reductase] + Oxygen <=> Taxa-4(20),11(12)-dien-5alpha-ol + [Oxidized NADPH---hemoprotein reductase] + H2O

Compounds:
- H2O (C00001, H2O)
- Oxygen (C00007, O2)
- [Reduced NADPH---hemoprotein reductase] (C03024)
- [Oxidized NADPH---hemoprotein reductase] (C03161)
- Taxa-4(5),11(12)-diene (C11894, C20H32)
- Taxa-4(20),11(12)-dien-5alpha-ol (C11895, C20H32O)

Substrate-product pairs:
- Taxa-4(5),11(12)-diene / Taxa-4(20),11(12)-dien-5alpha-ol (RC01508)

Pathways:
- Diterpenoid biosynthesis (map00904)
- Metabolic pathways (map01100)
- Biosynthesis of secondary metabolites (map01110)

Enzymes:
- 1.14.99.38 cholesterol 25-monooxygenase (EC 1.14.14.176)

Orthologs:
- taxadiene 5alpha-hydroxylase (K14039)

Cross-references:
- RHEA: 14052
